ST6GALNAC6 (Homo sapiens): relations recorded in Recon X
These relations were computed from reaction records, so a cited paper may support only one of the underlying steps.

ST6GALNAC6 catalyses a step that follows the step catalysed by SLC35A1 [PMID 9010752, 9644260, 10536037, 10601645, 10742600, 11062056 and 4 more]; ST3GAL2 [PMID 9266697].
ST6GALNAC6 catalyses a step that precedes the step catalysed by CHPT1 [PMID 10191259, 12221122]; SLC35A1 [PMID 9010752, 9644260, 10536037, 10601645, 10742600, 11062056 and 4 more]; ST6GALNAC2; ST8SIA5 [PMID 9199191].
ST6GALNAC6 controls consumption of CMP-N-acetyl-beta-neuraminate(2-) [PMID 10536037, 10601645, 10742600, 11062056, 12668675, 17123352 and 1 more]; alpha-Neu5Ac-(2->3)-beta-D-Gal-(1->3)-beta-D-GalNAc-(1->4)-[alpha-Neu5Ac-(2->8)-alpha-Neu5Ac-(2->3)]-beta-D-Gal-(1->4)-beta-D-Glc-(1<->1')-Cer; alpha-Neu5Ac-(2->3)-beta-D-Gal-(1->3)-beta-D-GalNAc-(1->4)-beta-D-Gal-(1->4)-beta-D-Glc-(1<->1')-Cer.
ST6GALNAC6 controls production of alpha-N-acetylneuraminosyl-(2->3)-beta-D-galactosyl-(1->3)-N-acetyl-beta-D-galactosaminyl-(1->4)-[alpha-N-acetylneuraminosyl-(2->3)]-beta-D-galactosyl-(1->4)-beta-D-glucosyl-(1<->1')-N-acylsphingosine(2-); alpha-Neu5Ac-(2->3)-beta-D-Gal-(1->3)-[alpha-Neu5Ac-(2->6)]-beta-D-GalNAc-(1->4)-[alpha-Neu5Ac-(2->8)-alpha-Neu5Ac-(2->3)]-beta-D-Gal-(1->4)-beta-D-Glc-(1<->1')-Cer; cytidine 5'-monophosphate(2-) [PMID 10536037, 10601645, 10742600, 11062056, 12668675, 17123352 and 1 more].